Variant: EBP deficiency
KEGG variant 10682v1, Homo sapiens
Type: Loss of function
Gene: EBP  3-beta-hydroxysteroid-Delta(8),Delta(7)-isomerase

Variations:
- mutations; OmimVar: 300205

Networks:
- Cholesterol biosynthesis (nt06034)

Diseases:
- X-linked chondrodysplasia punctata (H01194)
- MEND syndrome (H02248)

References:
- Braverman N et al. Mutations in the gene encoding 3 beta-hydroxysteroid-delta 8, delta 7-isomerase cause X-linked dominant Conradi-Hunermann syndrome. Nat Genet 22:291-4 (1999) PMID:10391219
- Furtado LV et al. A novel X-linked multiple congenital anomaly syndrome associated with an EBP mutation. Am J Med Genet A 152A:2838-44 (2010) PMID:20949533
